Pathway figure: Gene Expression and Morphogenesis in the Vulva
Paper: The tailless Ortholog nhr-67 Regulates Patterning of Gene Expression and Morphogenesis in the C. elegans Vulva. Jolene S Fernandes, et al. PLoS Genet. 2007 Apr;3(4):e69. PMC1857733, F9
Text mining of the figure suggests these Caenorhabditis elegans genes: lin-11, nhr-67, egl-38, cog-1, egl-17

Caption: In (A–F and E′ and F′), black arrows represent positive inputs and black block arrows represent repressor inputs for target gene expression that are functional within a given cell type: vulA (A), vulB (B), vulC (C), vulD (D), vulE (E and E′), and vulF (F and F′).In (A–D), the larger font size depicts high levels of expression of the represented patterning gene within the specified cell type.(E and F) This model assumes that the interactions mediated by nhr-67 occur within the vulE and vulF cells. Red block arrows (E and F) indicate that a specific regulatory factor (nhr-67 in vulF and cog-1 in vulE) acts as a major repressor within the specified cell type. (E′ and F′) This alternate model presumes that nhr-67 acts in the AC to differentiate between vulE and vulF cells. Signal X could be Ras, Wnt, or some other signaling pathway. Red block arrows (E′ and F′) indicate that the activity associated with a specific regulatory factor (nhr-67 in vulF and cog-1 in vulE) plays a major role in patterning gene expression with in the specified cell type.(G) A color-coded summary of the distinct expression patterns of lin-11 (red), cog-1 (blue), and nhr-67 (green). Each box represents one of the seven vulval cell types. The colored boxes with the graded pattern represent rare weak expression of the transcriptional reporter, whereas boxes with solid colors represent robust expression. Colored arrows and block arrows are used to document all the identified regulatory interactions that occur during L4 patterning in the diverse vulval cell types: lin-11 (red), cog-1(blue), egl-38 (brown), and nhr-67 (green). This model illustrates multiple patterning differences between the seven mature vulval cell types.
